Proposed cytotoxic pathway of syringic acid in HepG2 cells
Recent Progress on Polyphenols of Malaysian Honey and Their Molecular Mechanism Pathways in Cancer—A Comprehensive Review. Mohd Hayrie Mohd Hatta, et al. Int J Mol Sci. 2026 Apr;27(7). PMC13073754, F6

The proposed cytotoxic pathway of syringic acid in HepG2 cells. The cytotoxic effect of syringic acid on HepG2 cells is proposed to be mediated by ROS. Adapted from Gheena and Ezhilarasan (2019) [82]
